Reaction: NAD+ + H2O + D-Erythrose <-> NADH + H+ + D-Erythronic acid (SABIO-RK)

Escherichia coli: erythrose-4-phosphate dehydrogenase (EC 1.2.1.72), epd (P0A9B6). Source: Comparative enzymatic properties of GapB-encoded erythrose-4-phosphate dehydrogenase of Escherichia coli and phosphorylating glyceraldehyde-3-phosphate dehydrogenase (PMID 9182530).
  - H2O + NAD+ + D-Erythrose => NADH + D-Erythronic acid + H+; rate law Michaelis-Menten; recombinant; pH 8.9, 25 °C; Km(D-Erythrose) 0.09 M, kcat 0.36 s^-1